Pathway figure: TDP-1/TDP-43 Regulates Stress Signaling and Age-Dependent Proteotoxicity in Caenorhabditis elegans
Paper: TDP-1/TDP-43 Regulates Stress Signaling and Age-Dependent Proteotoxicity in Caenorhabditis elegans . Alexandra Vaccaro, et al. PLoS Genet. 2012 Jul;8(7):e1002806. PMC3390363, F10
Candidate Caenorhabditis elegans genes, from OCR of the figure and alias matching: daf-2, tdp-1, daf-16

Caption: TDP-1 has multiple contributions to lifespan and the cellular stress response. (A) Under normal conditions TDP-1 may function in the Insulin/IGFP pathway upstream from DAF-16 to regulate lifespan. (B) A variety of cellular stresses induce TDP-1 expression. TDP-1 induction by oxidative stress and/or the Insulin/IGF pathway is dependent on DAF-16, while induction by osmotic stress is independent of DAF-16. Misfolded proteins activate the unfolded protein response and a secondary consequence of this is the generation of oxidative stress that in turn can induce TDP-1 expression via DAF-16. The downstream consequences of tdp-1 expression are dependent on the length and strength of induction. tdp-1 mutants are sensitive to stress suggesting that TDP-1 is essential for protection against acute stress. Genetically encoded proteotoxicity from proteins like mutant TDP-43 leads to chronic induction of TDP-1 expression with negative consequences including enhanced neurodegeneration. This model also suggests that mutant proteins may act as a seed for the induction of pathological TDP-1 expression.
